ITP phosphohydrolase
KEGG reaction R00719

Equation:
ITP + H2O <=> IDP + Orthophosphate

Compounds:
  H2O (C00001, H2O)
  Orthophosphate (C00009, H3PO4)
  ITP (C00081, C10H15N4O14P3)
  IDP (C00104, C10H14N4O11P2)

Substrate-product pairs:
  ITP / IDP (RC00002)

Pathways:
  Purine metabolism (map00230)
  Metabolic pathways (map01100)
  Nucleotide metabolism (map01232)

Enzymes:
  apyrase (EC 3.6.1.5)
  inosine/xanthosine triphosphatase (EC 3.6.1.73)

Orthologs:
  apyrase (ENTPD1_3_8, CD39, K01510): human ENTPD8, ENTPD1, ENTPD3; Arabidopsis AT1G14230, AT1G14240, AT1G14250, AT2G02970
  inosine/xanthosine triphosphatase (yjjX, K01529): E. coli yjjX
  apyrase (APY, K14641): Arabidopsis APY1, APY2
  Golgi apyrase (YND1, K14642): budding yeast YND1

Cross-references:
  RHEA: 28333
